NECTIN4-TIGIT pair inhibits NK cell mediated cytotoxicity (Human)
GO-CAM causal activity model. Organism: Homo sapiens.
Gene products: NECTIN4, TIGIT

Steps, upstream to downstream:
1. receptor ligand activity, enabled by NECTIN4 [PMID 32503945]
   input: TIGIT [PMID 32503945]
   occurs in: plasma membrane [PMID 32503945]
   part of: negative regulation of natural killer cell mediated cytotoxicity [PMID 32503945]
   directly positively regulates (+) step 2 (TIGIT signaling receptor activity) [PMID 28515320]
2. signaling receptor activity, enabled by TIGIT [PMID 24817116]
   occurs in: plasma membrane [PMID 23154388]
   part of: negative regulation of natural killer cell mediated cytotoxicity [PMID 23154388]